Caption: a Decarboxylative condensation of malonyl-CoA with the enzyme-bound 4-hydroxyphenylpropionyl unit. b Formation of the 4-hydroxyphenylpropionyl-β-diketide-CoA intermediate. c Decarboxylative condensation of phenylpropionyl-β-diketide acid nonenzymatically derived from phenylpropionyl-β-diketide-CoA with the enzyme-bound benzoyl unit. d Formation of the C6–C5–C6 scaffold product. e Schematic representation of the proposed mechanism of the formation of the C6–C5–C6 scaffold by PECPS. The entrances to the catalytic cavities are indicated with red arrows.
Paper: Identification of a diarylpentanoid-producing polyketide synthase revealing an unusual biosynthetic pathway of 2-(2-phenylethyl)chromones in agarwood. Xiao-Hui Wang, et al. Nat Commun. 2022;13:348. PMC8764113, F5
Pathway figure: The formation of the C6–C5–C6 scaffold by PECPS
